Cystic Kidney Diseases
Organism: Homo sapiens
Source: DisGeNet, disease

Members (61):
AHI1, ANKS6, ARL13B, ARL6, BBS1, BBS10, BBS12, BBS2, BBS4, BBS5, BBS9, CC2D2A, CCDC28B, CEP164, CEP290, CEP41, COL4A1, DNAJB11, DZIP1L, FAT4, GLA, GLIS2, HNF1B, IFT80, INPP5E, INS, INVS, IQCB1, KIF7, MKS1, MUC1, NEK8, NPHP1, NPHP3, NPHP4, OFD1, PKD1, PKD2, PKHD1, PRKCSH, RPGRIP1L, SDCCAG8, SEC63, TCTN1, TCTN3, TMEM138, TMEM216, TMEM231, TMEM237, TMEM67
TRIM32, TSC1, TSC2, TTC21B, TTC8, UMOD, VHL, WDPCP, WDR19, XPNPEP3, ZNF423